Overexpression of KLF4 promotes cell senescence through microRNA-203-survivin-p21 pathway
Overexpression of KLF4 promotes cell senescence through microRNA-203-survivin-p21 pathway. Qing Xu, et al. Oncotarget. 2016 Sep 13;7(37):60290-60302. PMC5312384, F6

KLF4 could induce senescence through a complex regulatory network: direct induction of p21, inhibition of survivin that indirectly induced p21, and induction of miR-203, which inhibited survivin and induced p21 overexpression.

Text mining of the figure suggests these Homo sapiens genes: KLF4, MIR203A, CDKN1A, TCEAL1, NSG1, H3P16
